Protein: Sntb2 (syntrophin, basic 2)
Species: Mus musculus
Database: PhosphoSitePlus regulatory sites
Protein type: Adaptor/scaffold; Dystrophin complex; Extracellular matrix
UniProt: Q61235

Modified sites with a known effect (2):
- S75 phosphorylation: NRGLGPPsPPAPPRG | function: molecular association, regulation; intracellular localization | process: exocytosis, altered | protein binding: PTPRN (disrupted) | PMID 20886068
- S90 phosphorylation: PAGEASAsPPVRRVR | function: molecular association, regulation; intracellular localization | process: exocytosis, altered | protein binding: PTPRN (induced) | PMID 20886068
